*Lysine Biosynthesis in an unnamed organism
Subsystem of  (BioModels MODEL2408040003), a genome-scale metabolic model of an unnamed organism. It holds 1 reaction and 2 genes.

- ATP + L_Lysine + tRNA_Lys => AMP + Diphosphate + L Lysine tRNA Lys in the cytosol. Lysyl-tRNA synthetase (EC 6.1.1.6), encoded by LdBPK_300130 or LdBPK_150270.